Organism: Homo sapiens

Complexes listed under this subunit:
1. [this subunit] x2, CNTFR x2, CLCF1 x2 [PDB; PDB:8d7h]
2. [this subunit], CLCF1 [Cellinker, Guide2Pharma, ICELLNET; PMID 7852997]

Subunit: CRLF1